Text mining of the figure suggests these Homo sapiens genes: PDGFRA, KIT, SRC, MOS, STAT3, MTOR, MYC
Text mining of the figure suggests these Mus musculus genes: Pdgfra, Kit, ras, Src, Mos, Stat3, Mtor, Myc

Caption: The kinase activation of KIT or PDGFRA stimulates downstream signaling pathways, including the MAPK pathway, the PI3K-AKT pathway and the STAT3 pathway. Imatinib, sunitinib and regorafenib inhibit several kinases, including KIT and PDGFRA, by binding to the ATP-pocket and yield durable responses.
Paper: Genetic progression in gastrointestinal stromal tumors: mechanisms and molecular interventions. Ke Li, et al. Oncotarget. 2017 Sep 1;8(36):60589-60604. PMC5601165, F2
Pathway figure: Genetic progression in gastrointestinal stromal tumors: mechanisms and molecular interventions
